MNXR186839: cephalosporin-C deacetylase

Reaction: cephalosporin C (MNXM1321) + H2O (WATER) = acetate (MNXM26)
Not balanced or not checked.
Compounds:
- cephalosporin C (MNXM1321; chebi:57511), C16H20N3O8S, charge -1, SMILES CC(=O)OCC1=C(C(=O)[O-])N2C(=O)[C@@H](NC(=O)CCC[C@@H]([NH3+])C(=O)[O-])[C@H]2SC1
- H2O (WATER; mnx:WATER), H2O, charge 0, SMILES [H]O[H]
- acetate (MNXM26; chebi:30089), C2H3O2, charge -1, SMILES CC(=O)[O-]
EC numbers: 3.1.1.41 (cephalosporin-C deacetylase)

The same reaction in each source database:
- ModelSEED rxn46374: H2O + Cephalosporin C = Acetate + H+
